# purine-nucleoside phosphorylase
EC 2.4.2.1
Class: Transferases > Glycosyltransferases > Pentosyltransferases
Systematic name: purine-nucleoside:phosphate ribosyltransferase
Also called: inosine phosphorylase; PNPase (ambiguous); PUNPI; PUNPII; inosine-guanosine phosphorylase; purine deoxynucleoside phosphorylase; purine deoxyribonucleoside phosphorylase; purine nucleoside phosphorylase; purine ribonucleoside phosphorylase

Reaction:
* (1) purine ribonucleoside + phosphate = purine + alpha-D-ribose 1-phosphate
* (2) purine 2'-deoxyribonucleoside + phosphate = purine + 2-deoxy-alpha-D-ribose 1-phosphate

Reactions in KEGG:
* Nicotinamide-beta-riboside + Orthophosphate <=> Nicotinamide + alpha-D-Ribose 1-phosphate (R02294)
* Nicotinate D-ribonucleoside + Orthophosphate <=> Nicotinate + alpha-D-Ribose 1-phosphate + H+ (R02295)
* Adenosine + Orthophosphate <=> Adenine + alpha-D-Ribose 1-phosphate (R01561)
* Inosine + Orthophosphate <=> Hypoxanthine + alpha-D-Ribose 1-phosphate (R01863)
* Guanosine + Orthophosphate <=> Guanine + alpha-D-Ribose 1-phosphate (R02147)
* Xanthosine + Orthophosphate <=> Xanthine + alpha-D-Ribose 1-phosphate (R02297)
* N-D-Ribosylpurine + Orthophosphate <=> Purine + alpha-D-Ribose 1-phosphate (R08368)
* Deoxyguanosine + Orthophosphate <=> Guanine + 2-Deoxy-D-ribose 1-phosphate (R01969)
* Deoxyadenosine + Orthophosphate <=> Adenine + 2-Deoxy-D-ribose 1-phosphate (R02557)
* Deoxyinosine + Orthophosphate <=> Hypoxanthine + 2-Deoxy-D-ribose 1-phosphate (R02748)
* Purine deoxyribonucleoside + Orthophosphate <=> Purine + 2-Deoxy-D-ribose 1-phosphate (R10244)
* Deoxyuridine + Orthophosphate <=> Uracil + 2-Deoxy-D-ribose 1-phosphate (R02484)

Substrates:
* purine ribonucleoside; phosphate; purine 2'-deoxyribonucleoside

Products:
* purine; alpha-D-ribose 1-phosphate; 2-deoxy-alpha-D-ribose 1-phosphate

Pathways:
* Purine metabolism (map00230)
* Nicotinate and nicotinamide metabolism (map00760)
* Metabolic pathways (map01100)
* Biosynthesis of secondary metabolites (map01110)

Comment:
* Specificity not completely determined. Can also catalyse ribosyltransferase reactions of the type catalysed by EC 2.4.2.5, nucleoside ribosyltransferase.

Orthologs:
* purine-nucleoside phosphorylase (deoD, K03784): E. coli deoD
* purine-nucleoside phosphorylase (punA, PNP, K03783): human PNP; budding yeast PNP1; E. coli xapA
* purine-nucleoside/S-methyl-5'-thioadenosine phosphorylase / adenosine deaminase (LACC1, yfiH, K05810): human LACC1; E. coli yfiH
* purine/pyrimidine-nucleoside phosphorylase (ppnP, K09913): E. coli ppnP

History:
* EC 2.4.2.1 created 1961

References:
* Agarwal RP and Parks RE Jr. Purine nucleoside phosphorylase from human erythrocytes. IV. Crystallization and some properties. J Biol Chem 244:644-7 (1969) PMID:5768862
* Friedkin M and Kalckar H. Nucleoside phosphorylases. In: Boyer PD, Lardy H, Myrback K (eds). The Enzymes. 2nd ed. Vol. 5. New York: Academic Press; 1961. p. 237-255.
* HEPPEL LA and HILMOE RJ. [Phosphorolysis and hydrolysis of purine ribosides by enzymes from yeast.] J Biol Chem 198:683-94 (1952) PMID:12999785
* KALCKAR HM. The enzymatic synthesis of purine ribosides. J Biol Chem 167:477-86 (1947) PMID:20285042
* Saunders PP et al. Purification and comparative properties of a pyrimidine nucleoside phosphorylase from Bacillus stearothermophilus. J Biol Chem 244:3691-7 (1969) PMID:4978445
* TSUBOI KK and HUDSON PB. Enzymes of the human erythrocyte.  I.  Purine nucleoside phosphorylase; isolation procedure. J Biol Chem 224:879-87 (1957) PMID:13405917
